Reaction: S-adenosyl-L-methionine:5-carbamimidamido-2-oxopentanoate 3-methyltransferase
KEGG reaction R09939

Equation:
S-Adenosyl-L-methionine + 5-Guanidino-2-oxopentanoate <=> S-Adenosyl-L-homocysteine + (3R)-5-Guanidino-3-methyl-2-oxopentanoate

Compounds:
* S-Adenosyl-L-methionine (C00019, C15H22N6O5S)
* S-Adenosyl-L-homocysteine (C00021, C14H20N6O5S)
* 5-Guanidino-2-oxopentanoate (C03771, C6H11N3O3)
* (3R)-5-Guanidino-3-methyl-2-oxopentanoate (C20234, C7H13N3O3)

Substrate-product pairs:
* S-Adenosyl-L-methionine / S-Adenosyl-L-homocysteine (RC00003)
* 5-Guanidino-2-oxopentanoate / (3R)-5-Guanidino-3-methyl-2-oxopentanoate (RC02735)

Enzymes:
* 5-guanidino-2-oxopentanoate (3R)-methyltransferase (EC 2.1.1.243)

Cross-references:
* RHEA: 32666
